Inhibition of BET bromodomains as a therapeutic strategy for cancer drug discovery
Inhibition of BET bromodomains as a therapeutic strategy for cancer drug discovery. Lei-lei Fu, et al. Oncotarget. 2015 Mar 20;6(8):5501-5516. PMC4467383, F2

Through sharing the highly similarity of amino acids sequences and all function as protein scaffolds, BRD2, BRD3 and BRD4 recruit different proteins. (A) BRD4 recruits proteins in a PTEFb-dependent manner, and it regulates the transcription process through coupling with RNA P II. (B) (C) BRD2 and BRD3 both exert function through E2F-RB pathway and in a PTEFb-independent manner, while BRD2 distinct from BRD3 for its ability to binding with SWI/SNF complex and regulating binding of ATP and histones. (D) The process how HDAC inhibits transcription through binding with BRD2 and E2F-Rb complex. (E) The process how BRD4 regulate transcription.

Candidate Homo sapiens genes, from OCR of the figure and alias matching: BRD4, BRD3, GATA1, BRD2
Candidate Mus musculus genes, from OCR of the figure and alias matching: Brd4, H3, Brd3, Gata1, Brd2, Myc, ac
